PCL9 (SGD:S000002338)
GO-CAM causal activity model. Organism: Saccharomyces cerevisiae S288C.

Annotated activities:
- PCL9 has cyclin-dependent protein serine/threonine kinase regulator activity; input PHO4; input PHO85 [PMID 9593297]
- PCL9 acts in regulation of establishment or maintenance of cell polarity [PMID 17853895]
- PCL9 acts in regulation of transcription by RNA polymerase II (part of G1/S transition of mitotic cell cycle) [PMID 19823668]
Other statements:
- PCL9 (located in cellular bud neck) [PMID 17853895]
- PCL9 (located in incipient cellular bud site) [PMID 17853895]
- PCL9 (part of cyclin-dependent protein kinase holoenzyme complex) [PMID 9593297]